Organism: Saccharomyces cerevisiae (strain YJM789) (Baker's yeast)

Member: Phosphatidylinositol N-acetylglucosaminyltransferase GPI3 subunit, gene SPT14, UniProt A6ZW78, EC 2.4.1.198
  a 1,2-diacyl-sn-glycero-3-phospho-(1D-myo-inositol) + UDP-N-acetyl-alpha-D-glucosamine = a 6-(N-acetyl-alpha-D-glucosaminyl)-1-(1,2-diacyl-sn-glycero-3-phospho)-1D-myo-inositol + UDP + H(+) [RHEA:14789]
  Regulation: Inhibited by Ras, probably via the interaction between RAS2 and ERI1.
  Location: Endoplasmic reticulum membrane; Single-pass membrane protein
  Function: Catalytic subunit in the complex catalyzing the transfer of N-acetylglucosamine from UDP-N-acetylglucosamine to phosphatidylinositol, the first step of GPI biosynthesis.

Pathway: glycosylphosphatidylinositol-anchor biosynthesis (glycolipid biosynthesis) in Saccharomyces cerevisiae (strain YJM789) (Baker's yeast).
